Exosome biogenesis and extracellular vesicle (EV) release
Harnessing CAR-Extracellular Vesicles for Next-Generation Cancer Immunotherapy. Sharenya Chelvaretnam, et al. Int J Mol Sci. 2026 Mar;27(5). PMC12984678, F2

Schematic overview of exosome biogenesis and extracellular vesicle (EV) release. Exosome formation begins with plasma membrane invagination and endocytosis, producing early endosomes that mature into multivesicular bodies (MVBs). Inward budding of the endosomal membrane generates intraluminal vesicles (ILVs) loaded with proteins, lipids, and nucleic acids via both (A) ESCRT-dependent (ESCRT complexes, TSG101, ALIX) and (B) ESCRT-independent (ceramide, tetraspanins CD9/CD63/CD81) pathways. The ESCRT-0, -I, and -II complexes recognize and sequester ubiquitinated cargo into endosomal membrane domains, while ESCRT-III mediates membrane budding and scission to generate ILVs within the MVB lumen. In parallel, ILV formation can occur independently of ESCRT machinery through lipid- and tetraspanin-driven mechanisms. In this pathway, membrane microdomains enriched in sphingomyelin, ceramide, and cholesterol promote spontaneous inward budding and vesicle formation. The resulting MVBs are either degraded in lysosomes or transported to the plasma membrane, where Rab GTPases and SNAREs mediate the fusion and release of ILVs as exosomes (30–200 nm), which facilitate intercellular communication in physiological and pathological contexts. Created in BioRender. https://BioRender.com/iyn2g1j (accessed on 20 January 2026)

Automatic matches of the figure's words to Homo sapiens gene names (unchecked): TSG101
